(3R)-6-Hydroxy-3-isopropenyl-heptanoate (cpd08258) in ModelSEED biochemistry

formula C10H17O3, charge -1, mass 185.0; SMILES C=C(C)[C@H](CCC(C)O)CC(=O)[O-]; InChIKey NQYDFAGFKCSWGI-YGPZHTELSA-M

KEGG C11404

Formed in:
- (4R,7R)-4-Isopropenyl-7-methyl-2-oxo-oxepanone => (3R)-6-Hydroxy-3-isopropenyl-heptanoate (rxn04256, EC 3.1.1.83)
- H2O + (4R,7R)-4-Isopropenyl-7-methyl-2-oxo-oxepanone => H+ + (3R)-6-Hydroxy-3-isopropenyl-heptanoate (rxn39706)
Consumed in:
- (3R)-6-Hydroxy-3-isopropenyl-heptanoate => 2 H+ + (3R)-3-Isopropenyl-6-oxoheptanoate (rxn04260)